Pathway figure: Impact of central carbon metabolism pathways in cyanobacteria on biopolymers production
Paper: Modifying the Cyanobacterial Metabolism as a Key to Efficient Biopolymer Production in Photosynthetic Microorganisms. Maciej Ciebiada, et al. Int J Mol Sci. 2020 Oct;21(19):7204. PMC7582838, F3

Caption: Impact of central carbon metabolism pathways in cyanobacteria on biopolymers production. Tricarboxylic acid cycle is gold, polyhydroxybutyrate (PHB) synthesis pathway is purple, Calvin-Benson- Bassham cycle is green, oxidative pentose phosphate is orange, non-CBB glycolysis pathway is blue, glycogen metabolism is red, other pathways are yellow. Abbreviations: 4-hydroxybutyryl-CoA transferase (CAT2), cellulose synthase (CS), sucrose transporte (CsbB), enolase (ENO), fructose-bisphosphate aldolase(FBA), fructose bisphosphatase (FBP), glyceraldehyde 3-phosphate dehydrogenase (GAPDH), 4-hydroxybutyrate dehydrogenase (GBD1), glucosylglycerol-phosphate phosphatase (GgpP), glucosylglycerol-phosphate synthase (GgpS), glycogen synthase (GlgA), 1,4-alpha-glucan branching enzyme (GlgB), glucose-1-phosphate adenylyltransfe (GlgC), glycogen phosphorylase (GlgP), glycogen debranching enzyme (GlgX), 6-phosphogluconate dehydrogenase (GND), pyruvate dehydrogenase (PDH), phosphoglycerate mutase (PGAM), glucose-6-phosphate isomerase (PGI), phosphoglycerate kinase (PGK), 6-phosphogluconolactonase (PGL), phosphoglycerate mutase (PGM), acetyl-CoA acetyltransferase (PhaA), acetoacetyl-CoA reductase (PhaB), poly(R)-hydroxy alkanoic acid synthase (PhaEC), pyruvate kinase (PK), phosphoribulokinase (PRK), ribulose- 1,5-bis-p carboxylase/oxygenase (RBC), ribulose-phosphate 3-epimerase (RPE), ribose-5-phosphate isomerase (RPI), sucrose-phosphate phosphatase (SPP), sucrose-phosphate synthase (SPS), transaldolase (TAL), transketolase (TKT), glucose-1-phosphate uridylyltransferase (UDP-GP), glucose-6-phosphate 1-dehydrogenase (ZWF).
